Pathway figure: Putative target gene interaction network graph generated using Ingenuity Pathway Analysis of miR-34 and miR-181 family miRNAs nodes within a simulated cell
Paper: Epigenomic Dysregulation in Schizophrenia: In Search of Disease Etiology and Biomarkers. Behnaz Khavari, et al. Cells. 2020 Aug;9(8):1837. PMC7463953, F2
Automatic matches of the figure's words to Homo sapiens gene names (unchecked): PNOC, ADA, MAPT
Automatic matches of the figure's words to Mus musculus gene names (unchecked): Pnoc, Ada, Mapt, Tag, Ng, sy

Caption: Putative target gene interaction network graph generated using Ingenuity Pathway Analysis of miR-34 and miR-181 family miRNAs nodes within a simulated cell. Target mRNA interactions are denoted by green and blue edges for the seed sequences GGCAGUG and ACAUUCA using high stringency target predictions (TargetScan) and experimental observation for miR-34 and miR-181, respectively. Protein–protein interactions between miRNA targets are illustrated in pink. Gene ontologies related to neural functions are projected from the right side (grey lines) with the highest number of interactions at the top (axonal guidance signaling) and the least at the bottom (neuregulin signaling).
